Pathway figure: Genes enriched in the VS (shaded) are contained in the canonical pathway for Ras/MAPK signaling
Paper: Combined Application of Behavior Genetics and Microarray Analysis to Identify Regional Expression Themes and Gene–Behavior Associations. Noah E. Letwin, et al. J Neurosci. 2006 May 17;26(20):5277-5287. PMC6675305, Figure 4
Possible Homo sapiens genes, matched automatically to the figure's text: CRK, FYN, SRC, MOS, BRK1, BAD, SRF, STAT1
